Automatic matches of the figure's words to Homo sapiens gene names (unchecked): TGFBR1, TGFB1, TGFB2, TGFB3

Caption: Data from our laboratory shows that organic anion transporting polypeptide 1a4 (Oatp1a4) facilitates brain delivery of drugs that may exhibit neuroprotective efficacy in treatment of cerebral hypoxia/ischemia. The transforming growth factor-β (TGF-β) signaling pathway regulates Oatp1a4 functional expression and may offer an opportunity to “control” Oatp1a4 expression/activity via small-molecule inhibition of activin receptor-like kinase 5 (ALK5). We also propose that nanotechnology-based delivery vehicles may offer unique advantages in the CNS penetration of therapeutics. Blood-brain barrier (BBB) endothelial cell receptors can be targeted for transcytosis of nanoparticles via attachment of specific ligands (i.e., transferrin).
Paper: Drug Delivery to the Ischemic Brain. Brandon J. Thompson, et al. Adv Pharmacol. ;71:165-202. PMC4281266, F4
Pathway figure: Drug Delivery to the Ischemic Brain
